diazepinylbenzoic acid
Xenopus tropicalis, Comparative Toxicogenomics Database, MeSH C438269

Diazepinylbenzoic acid results in decreased activity of protein:
- RXRA (PMID 27894914)
